Two_Clusters_200nm_channels_sim-3 (Virtual Cell model, repository ChrisAlexNorman/SynaSim)

cloned from 'Two Clusters Master' owned by user cnorman
cloned from 'Model 2 - two clusters' owned by user Mendonca_et_al_2022
cloned from 'Model 2 - two clusters' owned by user SnFr_project1
cloned from 'Nat_Comm_project' owned by user virtual_synapse
cloned from 'CaM_project_11' owned by user yuliatimka_1_001
cloned from 'CaM_project_7' owned by user Volynski_1_001
cloned from 'CaM_project_6' owned by user yuliatimka_1_001
cloned from 'PCD_004_Gauss_pump1' owned by user Volynski_1_001
cloned from 'PCD_003_NL_pump1' owned by user yuliatimka_1_001
cloned from 'PCD_003_NL_pump1' owned by user Volynski_1_001
cloned from 'PCD_001' owned by user Volynski
cloned from '!Test model 1' owned by user yuliatimka

Compartments: extracellular; cytosol; Membrane

Species
- CaNrCaNrCaCrCaCr [cytosol]: initial (5.41E-9 * CaM1_initial)
- CaEnB2 [cytosol]: initial 16.551
- CaNrCaNrCaCtCr [cytosol]: initial (5.63E-8 * CaM1_initial)
- ATPCa [cytosol]: initial 0.014
- CaEnB1 [cytosol]: initial 10.304
- EnB2 [cytosol]: initial 78.449
- NtNtCtCt [cytosol]: initial (0.996 * CaM1_initial)
- CaNtNrCtCt [cytosol]: initial (4.79E-4 * CaM1_initial)
- NtNtCaCtCr [cytosol]: initial (0.00322 * CaM1_initial)
- pump [Membrane]: initial (z < 0.415)
- NtNtCaCrCaCr [cytosol]: initial (3.09E-4 * CaM1_initial)
- ATP [cytosol]: initial 57.986
- Ca [cytosol]: initial 0.05
- CaNrCaNrCtCt [cytosol]: initial (1.74E-5 * CaM1_initial)
- CaNtNrCaCrCaCr [cytosol]: initial (1.49E-7 * CaM1_initial)
- CaNtNrCaCtCr [cytosol]: initial (1.55E-6 * CaM1_initial)
- EnB1 [cytosol]: initial 84.696
- Ca_extracellular [extracellular]: initial 0
- ntntctct [cytosol]: initial ((0.996 * (((x ^ 2.0) + (y ^ 2.0) + (z ^ 2.0)) >= 0.0841) * (z < 0.245) * mem1 * CaM2_initial) + (0.996 * (z >= 0.245) * mem2 * CaM2_initial))
- Cantnrctct [cytosol]: initial ((4.79E-4 * (((x ^ 2.0) + (y ^ 2.0) + (z ^ 2.0)) >= 0.0841) * (z < 0.245) * mem1 * CaM2_initial) + (4.79E-4 * (z >= 0.245) * mem2 * CaM2_initial))
- ntntCactcr [cytosol]: initial ((0.00322 * (((x ^ 2.0) + (y ^ 2.0) + (z ^ 2.0)) >= 0.0841) * (z < 0.245) * mem1 * CaM2_initial) + (0.00322 * (z >= 0.245) * mem2 * CaM2_initial))
- CanrCanrctct [cytosol]: initial ((1.74E-5 * (((x ^ 2.0) + (y ^ 2.0) + (z ^ 2.0)) >= 0.0841) * (z < 0.245) * mem1 * CaM2_initial) + (1.74E-5 * (z >= 0.245) * mem2 * CaM2_initial))
- CantnrCactcr [cytosol]: initial ((1.55E-6 * (((x ^ 2.0) + (y ^ 2.0) + (z ^ 2.0)) >= 0.0841) * (z < 0.245) * mem1 * CaM2_initial) + (1.55E-6 * (z >= 0.245) * mem2 * CaM2_initial))
- ntntCacrCacr [cytosol]: initial ((3.09E-4 * (((x ^ 2.0) + (y ^ 2.0) + (z ^ 2.0)) >= 0.0841) * (z < 0.245) * mem1 * CaM2_initial) + (3.09E-4 * (z >= 0.245) * mem2 * CaM2_initial))
- CanrCanrCactcr [cytosol]: initial ((5.63E-8 * (((x ^ 2.0) + (y ^ 2.0) + (z ^ 2.0)) >= 0.0841) * (z < 0.245) * mem1 * CaM2_initial) + (5.63E-8 * (z >= 0.245) * mem2 * CaM2_initial))
- CantnrCacrCacr [cytosol]: initial ((1.49E-7 * (((x ^ 2.0) + (y ^ 2.0) + (z ^ 2.0)) >= 0.0841) * (z < 0.245) * mem1 * CaM2_initial) + (1.49E-7 * (z >= 0.245) * mem2 * CaM2_initial))
- CanrCanrCacrCacr [cytosol]: initial ((5.41E-9 * (((x ^ 2.0) + (y ^ 2.0) + (z ^ 2.0)) >= 0.0841) * (z < 0.245) * mem1 * CaM2_initial) + (5.41E-9 * mem2 * CaM2_initial * (z >= 0.245)))
- CaChC1PQ1_Membrane [Membrane]: initial ((x >= (xC1PQ1 - (0.5 * dC1PQ1))) * (x <= (xC1PQ1 + (0.5 * dC1PQ1))) * (y >= (yC1PQ1 - (0.5 * dC1PQ1))) * (y <= (yC1PQ1 + (0.5 * dC1PQ1))) * (z >= 0.42))
- CaChC1PQ2_Membrane [Membrane]: initial ((x >= (xC1PQ2 - (0.5 * dC1PQ2))) * (x <= (xC1PQ2 + (0.5 * dC1PQ2))) * (y >= (yC1PQ2 - (0.5 * dC1PQ2))) * (y <= (yC1PQ2 + (0.5 * dC1PQ2))) * (z >= 0.42))
- CaChC1PQ3_Membrane [Membrane]: initial ((x >= (xC1PQ3 - (0.5 * dC1PQ3))) * (x <= (xC1PQ3 + (0.5 * dC1PQ3))) * (y >= (yC1PQ3 - (0.5 * dC1PQ3))) * (y <= (yC1PQ3 + (0.5 * dC1PQ3))) * (z >= 0.42))
- CaChC1PQ4_Membrane [Membrane]: initial ((x >= (xC1PQ4 - (0.5 * dC1PQ4))) * (x <= (xC1PQ4 + (0.5 * dC1PQ4))) * (y >= (yC1PQ4 - (0.5 * dC1PQ4))) * (y <= (yC1PQ4 + (0.5 * dC1PQ4))) * (z >= 0.42))
- CaChC1PQ6_Membrane [Membrane]: initial ((x >= (xC1PQ6 - (0.5 * dC1PQ6))) * (x <= (xC1PQ6 + (0.5 * dC1PQ6))) * (y >= (yC1PQ6 - (0.5 * dC1PQ6))) * (y <= (yC1PQ6 + (0.5 * dC1PQ6))) * (z >= 0.42))
- CaChC1PQ5_Membrane [Membrane]: initial ((x >= (xC1PQ5 - (0.5 * dC1PQ5))) * (x <= (xC1PQ5 + (0.5 * dC1PQ5))) * (y >= (yC1PQ5 - (0.5 * dC1PQ5))) * (y <= (yC1PQ5 + (0.5 * dC1PQ5))) * (z >= 0.42))
- CaChC1PQ7_Membrane [Membrane]: initial ((x >= (xC1PQ7 - (0.5 * dC1PQ7))) * (x <= (xC1PQ7 + (0.5 * dC1PQ7))) * (y >= (yC1PQ7 - (0.5 * dC1PQ7))) * (y <= (yC1PQ7 + (0.5 * dC1PQ7))) * (z >= 0.42))
- CaChC1N1_Membrane [Membrane]: initial ((x >= (xC1N1 - (0.5 * dC1N1))) * (x <= (xC1N1 + (0.5 * dC1N1))) * (y >= (yC1N1 - (0.5 * dC1N1))) * (y <= (yC1N1 + (0.5 * dC1N1))) * (z >= 0.42))
- CaChC1N5_Membrane [Membrane]: initial ((x >= (xC1N5 - (0.5 * dC1N5))) * (x <= (xC1N5 + (0.5 * dC1N5))) * (y >= (yC1N5 - (0.5 * dC1N5))) * (y <= (yC1N5 + (0.5 * dC1N5))) * (z >= 0.42))
- CaChC1R1_Membrane [Membrane]: initial ((x >= (xC1R1 - (0.5 * dC1R1))) * (x <= (xC1R1 + (0.5 * dC1R1))) * (y >= (yC1R1 - (0.5 * dC1R1))) * (y <= (yC1R1 + (0.5 * dC1R1))) * (z >= 0.42))
- CaChC1N2_Membrane [Membrane]: initial ((x >= (xC1N2 - (0.5 * dC1N2))) * (x <= (xC1N2 + (0.5 * dC1N2))) * (y >= (yC1N2 - (0.5 * dC1N2))) * (y <= (yC1N2 + (0.5 * dC1N2))) * (z >= 0.42))
- CaChC1N8_Membrane [Membrane]: initial ((x >= (xC1N8 - (0.5 * dC1N8))) * (x <= (xC1N8 + (0.5 * dC1N8))) * (y >= (yC1N8 - (0.5 * dC1N8))) * (y <= (yC1N8 + (0.5 * dC1N8))) * (z >= 0.42))
- CaChC1N7_Membrane [Membrane]: initial ((x >= (xC1N7 - (0.5 * dC1N7))) * (x <= (xC1N7 + (0.5 * dC1N7))) * (y >= (yC1N7 - (0.5 * dC1N7))) * (y <= (yC1N7 + (0.5 * dC1N7))) * (z >= 0.42))
- CaChC1N4_Membrane [Membrane]: initial ((x >= (xC1N4 - (0.5 * dC1N4))) * (x <= (xC1N4 + (0.5 * dC1N4))) * (y >= (yC1N4 - (0.5 * dC1N4))) * (y <= (yC1N4 + (0.5 * dC1N4))) * (z >= 0.42))
- CaChC1N6_Membrane [Membrane]: initial ((x >= (xC1N6 - (0.5 * dC1N6))) * (x <= (xC1N6 + (0.5 * dC1N6))) * (y >= (yC1N6 - (0.5 * dC1N6))) * (y <= (yC1N6 + (0.5 * dC1N6))) * (z >= 0.42))
- CaChC1N3_Membrane [Membrane]: initial ((x >= (xC1N3 - (0.5 * dC1N3))) * (x <= (xC1N3 + (0.5 * dC1N3))) * (y >= (yC1N3 - (0.5 * dC1N3))) * (y <= (yC1N3 + (0.5 * dC1N3))) * (z >= 0.42))
- CaChC2N3_Membrane [Membrane]: initial ((x >= (xC2N3 - (0.5 * dC2N3))) * (x <= (xC2N3 + (0.5 * dC2N3))) * (y >= (yC2N3 - (0.5 * dC2N3))) * (y <= (yC2N3 + (0.5 * dC2N3))) * (z >= 0.42))
- CaChC2N1_Membrane [Membrane]: initial ((x >= (xC2N1 - (0.5 * dC2N1))) * (x <= (xC2N1 + (0.5 * dC2N1))) * (y >= (yC2N1 - (0.5 * dC2N1))) * (y <= (yC2N1 + (0.5 * dC2N1))) * (z >= 0.42))
- CaChC2N8_Membrane [Membrane]: initial ((x >= (xC2N8 - (0.5 * dC2N8))) * (x <= (xC2N8 + (0.5 * dC2N8))) * (y >= (yC2N8 - (0.5 * dC2N8))) * (y <= (yC2N8 + (0.5 * dC2N8))) * (z >= 0.42))
- CaChC2N7_Membrane [Membrane]: initial ((x >= (xC2N7 - (0.5 * dC2N7))) * (x <= (xC2N7 + (0.5 * dC2N7))) * (y >= (yC2N7 - (0.5 * dC2N7))) * (y <= (yC2N7 + (0.5 * dC2N7))) * (z >= 0.42))
- CaChC2N4_Membrane [Membrane]: initial ((x >= (xC2N4 - (0.5 * dC2N4))) * (x <= (xC2N4 + (0.5 * dC2N4))) * (y >= (yC2N4 - (0.5 * dC2N4))) * (y <= (yC2N4 + (0.5 * dC2N4))) * (z >= 0.42))
- CaChC2PQ7_Membrane [Membrane]: initial ((x >= (xC2PQ7 - (0.5 * dC2PQ7))) * (x <= (xC2PQ7 + (0.5 * dC2PQ7))) * (y >= (yC2PQ7 - (0.5 * dC2PQ7))) * (y <= (yC2PQ7 + (0.5 * dC2PQ7))) * (z >= 0.42))
- CaChC2N5_Membrane [Membrane]: initial ((x >= (xC2N5 - (0.5 * dC2N5))) * (x <= (xC2N5 + (0.5 * dC2N5))) * (y >= (yC2N5 - (0.5 * dC2N5))) * (y <= (yC2N5 + (0.5 * dC2N5))) * (z >= 0.42))
- CaChC2PQ5_Membrane [Membrane]: initial ((x >= (xC2PQ5 - (0.5 * dC2PQ5))) * (x <= (xC2PQ5 + (0.5 * dC2PQ5))) * (y >= (yC2PQ5 - (0.5 * dC2PQ5))) * (y <= (yC2PQ5 + (0.5 * dC2PQ5))) * (z >= 0.42))
- CaChC2N2_Membrane [Membrane]: initial ((x >= (xC2N2 - (0.5 * dC2N2))) * (x <= (xC2N2 + (0.5 * dC2N2))) * (y >= (yC2N2 - (0.5 * dC2N2))) * (y <= (yC2N2 + (0.5 * dC2N2))) * (z >= 0.42))
- CaChC2PQ2_Membrane [Membrane]: initial ((x >= (xC2PQ2 - (0.5 * dC2PQ2))) * (x <= (xC2PQ2 + (0.5 * dC2PQ2))) * (y >= (yC2PQ2 - (0.5 * dC2PQ2))) * (y <= (yC2PQ2 + (0.5 * dC2PQ2))) * (z >= 0.42))
- CaChC2PQ3_Membrane [Membrane]: initial ((x >= (xC2PQ3 - (0.5 * dC2PQ3))) * (x <= (xC2PQ3 + (0.5 * dC2PQ3))) * (y >= (yC2PQ3 - (0.5 * dC2PQ3))) * (y <= (yC2PQ3 + (0.5 * dC2PQ3))) * (z >= 0.42))
- CaChC2PQ1_Membrane [Membrane]: initial ((x >= (xC2PQ1 - (0.5 * dC2PQ1))) * (x <= (xC2PQ1 + (0.5 * dC2PQ1))) * (y >= (yC2PQ1 - (0.5 * dC2PQ1))) * (y <= (yC2PQ1 + (0.5 * dC2PQ1))) * (z >= 0.42))
- CaChC2PQ4_Membrane [Membrane]: initial ((x >= (xC2PQ4 - (0.5 * dC2PQ4))) * (x <= (xC2PQ4 + (0.5 * dC2PQ4))) * (y >= (yC2PQ4 - (0.5 * dC2PQ4))) * (y <= (yC2PQ4 + (0.5 * dC2PQ4))) * (z >= 0.42))
- CaChC2R1_Membrane [Membrane]: initial ((x >= (xC2R1 - (0.5 * dC2R1))) * (x <= (xC2R1 + (0.5 * dC2R1))) * (y >= (yC2R1 - (0.5 * dC2R1))) * (y <= (yC2R1 + (0.5 * dC2R1))) * (z >= 0.42))
- CaChC2PQ6_Membrane [Membrane]: initial ((x >= (xC2PQ6 - (0.5 * dC2PQ6))) * (x <= (xC2PQ6 + (0.5 * dC2PQ6))) * (y >= (yC2PQ6 - (0.5 * dC2PQ6))) * (y <= (yC2PQ6 + (0.5 * dC2PQ6))) * (z >= 0.42))
- CaChC2N6_Membrane [Membrane]: initial ((x >= (xC2N6 - (0.5 * dC2N6))) * (x <= (xC2N6 + (0.5 * dC2N6))) * (y >= (yC2N6 - (0.5 * dC2N6))) * (y <= (yC2N6 + (0.5 * dC2N6))) * (z >= 0.42))

Reactions
1. EnB2 reaction: EnB2 [cytosol] + Ca [cytosol] <=> CaEnB2 [cytosol]
   rate = (((Kf * EnB2) * Ca) - (Kr * CaEnB2))
   with Kf = 11 s-1.uM-1, Kr = 2.607 s-1
   in cytosol
2. (ddd): CaNtNrCaCtCr [cytosol] + Ca [cytosol] <=> CaNtNrCaCrCaCr [cytosol]
   rate = (((Kf * CaNtNrCaCtCr) * Ca) - (Kr * CaNtNrCaCrCaCr))
   with Kf = 25 s-1.uM-1, Kr = 13 s-1
   in cytosol
3. (aaa): NtNtCaCrCaCr [cytosol] + Ca [cytosol] <=> CaNtNrCaCrCaCr [cytosol]
   rate = (((Kf * NtNtCaCrCaCr) * Ca) - (Kr * CaNtNrCaCrCaCr))
   with Kf = 1540 s-1.uM-1, Kr = 160000 s-1
   in cytosol
4. (bb): CaNtNrCtCt [cytosol] + Ca [cytosol] <=> CaNrCaNrCtCt [cytosol]
   rate = (((Kf * CaNtNrCtCt) * Ca) - (Kr * CaNrCaNrCtCt))
   with Kf = 32000 s-1.uM-1, Kr = 44000 s-1
   in cytosol
5. (dd): NtNtCaCtCr [cytosol] + Ca [cytosol] <=> NtNtCaCrCaCr [cytosol]
   rate = (((Kf * NtNtCaCtCr) * Ca) - (Kr * NtNtCaCrCaCr))
   with Kf = 25 s-1.uM-1, Kr = 13 s-1
   in cytosol
6. (bbb): CaNtNrCaCtCr [cytosol] + Ca [cytosol] <=> CaNrCaNrCaCtCr [cytosol]
   rate = (((Kf * CaNtNrCaCtCr) * Ca) - (Kr * CaNrCaNrCaCtCr))
   with Kf = 32000 s-1.uM-1, Kr = 44000 s-1
   in cytosol
7. (dddd): Ca [cytosol] + CaNrCaNrCaCtCr [cytosol] <=> CaNrCaNrCaCrCaCr [cytosol]
   rate = (((Kf * Ca) * CaNrCaNrCaCtCr) - (Kr * CaNrCaNrCaCrCaCr))
   with Kf = 25 s-1.uM-1, Kr = 13 s-1
   in cytosol
8. (A): ntntctct [cytosol] + Ca [cytosol] <=> Cantnrctct [cytosol]
   rate = (((Kf * ntntctct) * Ca) - (Kr * Cantnrctct))
   with Kf = 1540 s-1.uM-1, Kr = 160000 s-1
   in cytosol
9. (cc): Ca [cytosol] + CaNtNrCtCt [cytosol] <=> CaNtNrCaCtCr [cytosol]
   rate = (((Kf * Ca) * CaNtNrCtCt) - (Kr * CaNtNrCaCtCr))
   with Kf = 168 s-1.uM-1, Kr = 2600 s-1
   in cytosol
10. (a): NtNtCtCt [cytosol] + Ca [cytosol] <=> CaNtNrCtCt [cytosol]
   rate = (((Kf * NtNtCtCt) * Ca) - (Kr * CaNtNrCtCt))
   with Kf = 1540 s-1.uM-1, Kr = 160000 s-1
   in cytosol
11. (C): ntntctct [cytosol] + Ca [cytosol] <=> ntntCactcr [cytosol]
   rate = (((Kf * ntntctct) * Ca) - (Kr * ntntCactcr))
   with Kf = 168 s-1.uM-1, Kr = 2600 s-1
   in cytosol
12. (CCC): CanrCanrctct [cytosol] + Ca [cytosol] <=> CanrCanrCactcr [cytosol]
   rate = (((Kf * CanrCanrctct) * Ca) - (Kr * CanrCanrCactcr))
   with Kf = 168 s-1.uM-1, Kr = 2600 s-1
   in cytosol
13. (BB): Ca [cytosol] + Cantnrctct [cytosol] <=> CanrCanrctct [cytosol]
   rate = (((Kf * Ca) * Cantnrctct) - (Kr * CanrCanrctct))
   with Kf = 32000 s-1.uM-1, Kr = 44000 s-1
   in cytosol
14. (CC): Ca [cytosol] + Cantnrctct [cytosol] <=> CantnrCactcr [cytosol]
   rate = (((Kf * Ca) * Cantnrctct) - (Kr * CantnrCactcr))
   with Kf = 168 s-1.uM-1, Kr = 2600 s-1
   in cytosol
15. (BBB): CantnrCactcr [cytosol] + Ca [cytosol] <=> CanrCanrCactcr [cytosol]
   rate = (((Kf * CantnrCactcr) * Ca) - (Kr * CanrCanrCactcr))
   with Kf = 32000 s-1.uM-1, Kr = 44000 s-1
   in cytosol
16. (DDD): CantnrCactcr [cytosol] + Ca [cytosol] <=> CantnrCacrCacr [cytosol]
   rate = (((Kf * CantnrCactcr) * Ca) - (Kr * CantnrCacrCacr))
   with Kf = 25 s-1.uM-1, Kr = 13 s-1
   in cytosol
17. (AAA): ntntCacrCacr [cytosol] + Ca [cytosol] <=> CantnrCacrCacr [cytosol]
   rate = (((Kf * ntntCacrCacr) * Ca) - (Kr * CantnrCacrCacr))
   with Kf = 1540 s-1.uM-1, Kr = 160000 s-1
   in cytosol
18. (BBBB): CantnrCacrCacr [cytosol] + Ca [cytosol] <=> CanrCanrCacrCacr [cytosol]
   rate = (((Kf * CantnrCacrCacr) * Ca) - (Kr * CanrCanrCacrCacr))
   with Kf = 32000 s-1.uM-1, Kr = 44000 s-1
   in cytosol
19. r2: ntntCacrCacr [cytosol] <=> NtNtCaCrCaCr [cytosol]
   rate = ((Kf * ntntCacrCacr) - (Kr * NtNtCaCrCaCr))
   with Kf = 1e+06 s-1, Kr = 0 s-1
   in cytosol
20. (ccc): Ca [cytosol] + CaNrCaNrCtCt [cytosol] <=> CaNrCaNrCaCtCr [cytosol]
   rate = (((Kf * Ca) * CaNrCaNrCtCt) - (Kr * CaNrCaNrCaCtCr))
   with Kf = 168 s-1.uM-1, Kr = 2600 s-1
   in cytosol
21. EnB1 reaction: EnB1 [cytosol] + Ca [cytosol] <=> CaEnB1 [cytosol]
   rate = (((Kf * EnB1) * Ca) - (Kr * CaEnB1))
   with Kf = 87 s-1.uM-1, Kr = 35.757 s-1
   in cytosol
22. (bbbb): Ca [cytosol] + CaNtNrCaCrCaCr [cytosol] <=> CaNrCaNrCaCrCaCr [cytosol]
   rate = (((Kf * Ca) * CaNtNrCaCrCaCr) - (Kr * CaNrCaNrCaCrCaCr))
   with Kf = 32000 s-1.uM-1, Kr = 44000 s-1
   in cytosol
23. (c): NtNtCtCt [cytosol] + Ca [cytosol] <=> NtNtCaCtCr [cytosol]
   rate = (((Kf * NtNtCtCt) * Ca) - (Kr * NtNtCaCtCr))
   with Kf = 168 s-1.uM-1, Kr = 2600 s-1
   in cytosol
24. (aa): NtNtCaCtCr [cytosol] + Ca [cytosol] <=> CaNtNrCaCtCr [cytosol]
   rate = (((Kf * NtNtCaCtCr) * Ca) - (Kr * CaNtNrCaCtCr))
   with Kf = 1540 s-1.uM-1, Kr = 160000 s-1
   in cytosol
25. (AA): ntntCactcr [cytosol] + Ca [cytosol] <=> CantnrCactcr [cytosol]
   rate = (((Kf * ntntCactcr) * Ca) - (Kr * CantnrCactcr))
   with Kf = 1540 s-1.uM-1, Kr = 160000 s-1
   in cytosol
26. (DD): ntntCactcr [cytosol] + Ca [cytosol] <=> ntntCacrCacr [cytosol]
   rate = (((Kf * ntntCactcr) * Ca) - (Kr * ntntCacrCacr))
   with Kf = 25 s-1.uM-1, Kr = 13 s-1
   in cytosol
27. r0: CanrCanrCacrCacr [cytosol] <=> CaNrCaNrCaCrCaCr [cytosol]
   rate = ((Kf * CanrCanrCacrCacr) - (Kr * CaNrCaNrCaCrCaCr))
   with Kf = 1e+06 s-1, Kr = 0 s-1
   in cytosol
28. r1: CantnrCacrCacr [cytosol] <=> CaNtNrCaCrCaCr [cytosol]
   rate = ((Kf * CantnrCacrCacr) - (Kr * CaNtNrCaCrCaCr))
   with Kf = 1e+06 s-1, Kr = 0 s-1
   in cytosol
29. Ca to ATP binding: Ca [cytosol] + ATP [cytosol] <=> ATPCa [cytosol]
   rate = (((Kf * Ca) * ATP) - (Kr * ATPCa))
   with Kf = 500 s-1.uM-1, Kr = 100000 s-1
   in cytosol
30. (DDDD): CanrCanrCactcr [cytosol] + Ca [cytosol] <=> CanrCanrCacrCacr [cytosol]
   rate = (((Kf * CanrCanrCactcr) * Ca) - (Kr * CanrCanrCacrCacr))
   with Kf = 25 s-1.uM-1, Kr = 13 s-1
   in cytosol
31. Membrane Extrusion pump: Ca_extracellular [extracellular] <=> Ca [cytosol]
   modifier: pump [Membrane] (raises the rate)
   rate = - (pump * beta * krem * (Ca - Ca_rest) / adjust)
   with Ca_rest = 0.05 uM
   in Membrane
32. Cluster1_PQ1: Ca_extracellular [extracellular] <=> Ca [cytosol]
   modifier: CaChC1PQ1_Membrane [Membrane]
   rate = CaChC1PQ1_Membrane * 0.0
   in Membrane
33. Cluster1_PQ2: Ca_extracellular [extracellular] <=> Ca [cytosol]
   modifier: CaChC1PQ2_Membrane [Membrane]
   rate = CaChC1PQ2_Membrane * ((866.7238945197076*t+-0.4304395667735249)*(t>=0.0005877768764741471)*(t<0.0008292800281539432))
   in Membrane
34. Cluster1_PQ3: Ca_extracellular [extracellular] <=> Ca [cytosol]
   modifier: CaChC1PQ3_Membrane [Membrane]
   rate = CaChC1PQ3_Membrane * ((650.9676378087655*t+-0.3029096405121531)*(t>=0.0005436552265534095)*(t<0.0005927544053152801)) + ((949.1391264670609*t+-0.4799334425613597)*(t>=0.0005948180211940635)*(t<0.0007195228305390019)) + ((774.2899497198061*t+-0.35338484854973695)*(t>=0.0007243284490033408)*(t<0.0008269535951143602))
   in Membrane
35. Cluster1_PQ4: Ca_extracellular [extracellular] <=> Ca [cytosol]
   modifier: CaChC1PQ4_Membrane [Membrane]
   rate = CaChC1PQ4_Membrane * 0.0
   in Membrane
36. Cluster1_PQ6: Ca_extracellular [extracellular] <=> Ca [cytosol]
   modifier: CaChC1PQ6_Membrane [Membrane]
   rate = CaChC1PQ6_Membrane * ((546.3984946439264*t+-0.24539837986503577)*(t>=0.000537681677987379)*(t<0.0005699888970847807)) + ((913.8053336267544*t+-0.45508294152631407)*(t>=0.000571109213016627)*(t<0.000703261801891304)) + ((917.6753814546107*t+-0.4574997369703936)*(t>=0.0007110965402799175)*(t<0.0007414637527852275)) + ((730.6185982938243*t+-0.31864006384210364)*(t>=0.0007425694124030851)*(t<0.0008366770106019245))
   in Membrane
37. Cluster1_PQ5: Ca_extracellular [extracellular] <=> Ca [cytosol]
   modifier: CaChC1PQ5_Membrane [Membrane]
   rate = CaChC1PQ5_Membrane * ((-103.21363029792086*t+0.09203605911286367)*(t>=0.0004830588931449089)*(t<0.0005004174794984649)) + ((478.15434825203903*t+-0.1992052543507214)*(t>=0.0005010854120959315)*(t<0.0005964997540024427)) + ((946.4808097519813*t+-0.47941145211827874)*(t>=0.0006048727673322028)*(t<0.0006652537529306257))
   in Membrane
38. Cluster1_PQ7: Ca_extracellular [extracellular] <=> Ca [cytosol]
   modifier: CaChC1PQ7_Membrane [Membrane]
   rate = CaChC1PQ7_Membrane * 0.0
   in Membrane
39. Cluster1_N1: Ca_extracellular [extracellular] <=> Ca [cytosol]
   modifier: CaChC1N1_Membrane [Membrane]
   rate = CaChC1N1_Membrane * ((822.2288921477985*t+-0.38792806873855534)*(t>=0.0005254846760403531)*(t<0.0007955757115860263))
   in Membrane
40. Cluster1_N5: Ca_extracellular [extracellular] <=> Ca [cytosol]
   modifier: CaChC1N5_Membrane [Membrane]
   rate = CaChC1N5_Membrane * ((402.8591088907324*t+-0.163638400778286)*(t>=0.0005072136434251158)*(t<0.0005697772742308152)) + ((810.7680589795972*t+-0.39635066353340276)*(t>=0.0005719963483197712)*(t<0.0006174895380490809)) + ((922.0489375165106*t+-0.4650748770265821)*(t>=0.0006183422227496982)*(t<0.0006242285440101829)) + ((904.3562955941451*t+-0.45401776717091247)*(t>=0.0006247022357578412)*(t<0.0007993720295003357))
   in Membrane
41. Cluster1_R1: Ca_extracellular [extracellular] <=> Ca [cytosol]
   modifier: CaChC1R1_Membrane [Membrane]
   rate = CaChC1R1_Membrane * 0.0
   in Membrane
42. Cluster1_N2: Ca_extracellular [extracellular] <=> Ca [cytosol]
   modifier: CaChC1N2_Membrane [Membrane]
   rate = CaChC1N2_Membrane * 0.0
   in Membrane
43. Cluster1_N8: Ca_extracellular [extracellular] <=> Ca [cytosol]
   modifier: CaChC1N8_Membrane [Membrane]
   rate = CaChC1N8_Membrane * 0.0
   in Membrane
44. Cluster1_N7: Ca_extracellular [extracellular] <=> Ca [cytosol]
   modifier: CaChC1N7_Membrane [Membrane]
   rate = CaChC1N7_Membrane * 0.0
   in Membrane
45. Cluster1_N4: Ca_extracellular [extracellular] <=> Ca [cytosol]
   modifier: CaChC1N4_Membrane [Membrane]
   rate = CaChC1N4_Membrane * 0.0
   in Membrane
46. Cluster1_N6: Ca_extracellular [extracellular] <=> Ca [cytosol]
   modifier: CaChC1N6_Membrane [Membrane]
   rate = CaChC1N6_Membrane * 0.0
   in Membrane
47. Cluster1_N3: Ca_extracellular [extracellular] <=> Ca [cytosol]
   modifier: CaChC1N3_Membrane [Membrane]
   rate = CaChC1N3_Membrane * 0.0
   in Membrane
48. Cluster2_N3: Ca_extracellular [extracellular] <=> Ca [cytosol]
   modifier: CaChC2N3_Membrane [Membrane]
   rate = CaChC2N3_Membrane * 0.0
   in Membrane
49. Cluster2_N1: Ca_extracellular [extracellular] <=> Ca [cytosol]
   modifier: CaChC2N1_Membrane [Membrane]
   rate = CaChC2N1_Membrane * ((809.931764729035*t+-0.39535030003590715)*(t>=0.0005682072175714647)*(t<0.0008718920293562522))
   in Membrane
50. Cluster2_N8: Ca_extracellular [extracellular] <=> Ca [cytosol]
   modifier: CaChC2N8_Membrane [Membrane]
   rate = CaChC2N8_Membrane * ((635.0046462270409*t+-0.29465148196465696)*(t>=0.0005462607239460695)*(t<0.0005847942302254754)) + ((939.970142562588*t+-0.4734907396995694)*(t>=0.0005877688727107018)*(t<0.000702936084948518))
   in Membrane
51. Cluster2_N7: Ca_extracellular [extracellular] <=> Ca [cytosol]
   modifier: CaChC2N7_Membrane [Membrane]
   rate = CaChC2N7_Membrane * ((805.315480895836*t+-0.3876129343080936)*(t>=0.0005460312105363237)*(t<0.0006536342790765953)) + ((962.3794076434341*t+-0.4901868219843791)*(t>=0.000657620608552578)*(t<0.0007351888068853605))
   in Membrane
52. Cluster2_N4: Ca_extracellular [extracellular] <=> Ca [cytosol]
   modifier: CaChC2N4_Membrane [Membrane]
   rate = CaChC2N4_Membrane * ((-54.93629236653242*t+0.06909761744442161)*(t>=0.00048086167526485013)*(t<0.0005105705618673906)) + ((787.1706549809015*t+-0.36132075888127246)*(t>=0.0005112739377870919)*(t<0.0008088587998146344))
   in Membrane
53. Cluster2_PQ7: Ca_extracellular [extracellular] <=> Ca [cytosol]
   modifier: CaChC2PQ7_Membrane [Membrane]
   rate = CaChC2PQ7_Membrane * ((-347.15240944677043*t+0.21015603858022947)*(t>=0.0004615376859960618)*(t<0.00048501173934735855)) + ((138.39397541970848*t+-0.0287891785403283)*(t>=0.0004998337262082355)*(t<0.0005240391148457295)) + ((556.30820846676*t+-0.24894641348826338)*(t>=0.0005284567760554607)*(t<0.0005832432350748358)) + ((726.9519758961371*t+-0.34835936548458146)*(t>=0.0005863105944579202)*(t<0.0009413195498842466))
   in Membrane
54. Cluster2_N5: Ca_extracellular [extracellular] <=> Ca [cytosol]
   modifier: CaChC2N5_Membrane [Membrane]
   rate = CaChC2N5_Membrane * ((887.0905955666944*t+-0.4348473788328887)*(t>=0.0005529477931245481)*(t<0.0007341430806227298)) + ((841.5519598658746*t+-0.40078962262229745)*(t>=0.0007526650838341137)*(t<0.000758253316896193))
   in Membrane
55. Cluster2_PQ5: Ca_extracellular [extracellular] <=> Ca [cytosol]
   modifier: CaChC2PQ5_Membrane [Membrane]
   rate = CaChC2PQ5_Membrane * 0.0
   in Membrane
56. Cluster2_N2: Ca_extracellular [extracellular] <=> Ca [cytosol]
   modifier: CaChC2N2_Membrane [Membrane]
   rate = CaChC2N2_Membrane * 0.0
   in Membrane
57. Cluster2_PQ2: Ca_extracellular [extracellular] <=> Ca [cytosol]
   modifier: CaChC2PQ2_Membrane [Membrane]
   rate = CaChC2PQ2_Membrane * ((980.9596284224815*t+-0.5023115041133295)*(t>=0.0006378866972512964)*(t<0.0007033383328968617)) + ((640.0884030130547*t+-0.2590706251669792)*(t>=0.0007144758578741369)*(t<0.0009192558866355454)) + ((94.80228541689179*t+0.24291680776290214)*(t>=0.0009224690908608978)*(t<0.001264401594545142))
   in Membrane
58. Cluster2_PQ3: Ca_extracellular [extracellular] <=> Ca [cytosol]
   modifier: CaChC2PQ3_Membrane [Membrane]
   rate = CaChC2PQ3_Membrane * 0.0
   in Membrane
59. Cluster2_PQ1: Ca_extracellular [extracellular] <=> Ca [cytosol]
   modifier: CaChC2PQ1_Membrane [Membrane]
   rate = CaChC2PQ1_Membrane * ((980.9596284224815*t+-0.5023115041133295)*(t>=0.0006378866972512964)*(t<0.0007033383328968617)) + ((640.0884030130547*t+-0.2590706251669792)*(t>=0.0007144758578741369)*(t<0.0009192558866355454)) + ((94.80228541689179*t+0.24291680776290214)*(t>=0.0009224690908608978)*(t<0.001264401594545142))
   in Membrane
60. Cluster2_PQ4: Ca_extracellular [extracellular] <=> Ca [cytosol]
   modifier: CaChC2PQ4_Membrane [Membrane]
   rate = CaChC2PQ4_Membrane * ((938.3087575454996*t+-0.47303103043276407)*(t>=0.0005912635807555233)*(t<0.0006839546468469361)) + ((979.1491984811543*t+-0.500952274948905)*(t>=0.0006864040781617809)*(t<0.0006947711957555122)) + ((662.4464918659515*t+-0.2788781247994162)*(t>=0.0007013865350734797)*(t<0.0009170221943738162))
   in Membrane
61. Cluster2_R1: Ca_extracellular [extracellular] <=> Ca [cytosol]
   modifier: CaChC2R1_Membrane [Membrane]
   rate = CaChC2R1_Membrane * 0.0
   in Membrane
62. Cluster2_PQ6: Ca_extracellular [extracellular] <=> Ca [cytosol]
   modifier: CaChC2PQ6_Membrane [Membrane]
   rate = CaChC2PQ6_Membrane * ((824.1464303961004*t+-0.38762123128030995)*(t>=0.0005230882616471376)*(t<0.0007665772196001702)) + ((753.4518481052459*t+-0.3330812629041811)*(t>=0.0007751161859258205)*(t<0.0007917668562658697)) + ((652.8781949430138*t+-0.25300548059827915)*(t>=0.000799107646852221)*(t<0.00082742458708009))
   in Membrane
63. Cluster2_N6: Ca_extracellular [extracellular] <=> Ca [cytosol]
   modifier: CaChC2N6_Membrane [Membrane]
   rate = CaChC2N6_Membrane * 0.0
   in Membrane

Parameters
d = 0.005 um; N = 1e+09 1; F = 96485.3 1; Ca_rest = 0.05 uM; Charge = 7.539e-05 1; h = 0.04 um; krem = 1500 s-1; beta = 0.089 um; adjust = 1 molecules.um-2; tmax = 0.0008125 s; A0 = 234730 1; sigma = 0.0001452 s
V0 = 0.122088 um3; CaM1_initial = 100 uM; CaM2_initial = 0 uM; deltAP = 0.02 s; q1 = 0 s; q2 = 0.02 s; mem1 = 1 1; mem2 = 1 1; rd = 0.06 uM; dC1PQ1 = 0.01 um; dC1PQ3 = 0.01 um; dC1PQ6 = 0.01 um
dC1PQ4 = 0.01 um; dC1PQ5 = 0.01 um; dC1PQ7 = 0.01 um; dC1PQ2 = 0.01 um; dC1N1 = 0.01 um; dC1N5 = 0.01 um; dC1R1 = 0.01 um; dC1N2 = 0.01 um; dC1N8 = 0.01 um; dC1N7 = 0.01 um; dC1N4 = 0.01 um; dC1N6 = 0.01 um
dC1N3 = 0.01 um; dC2N3 = 0.01 um; dC2N1 = 0.01 um; dC2N8 = 0.01 um; dC2N7 = 0.01 um; dC2N4 = 0.01 um; dC2PQ7 = 0.01 um; dC2N5 = 0.01 um; dC2PQ5 = 0.01 um; dC2N2 = 0.01 um; dC2PQ2 = 0.01 um; dC2PQ3 = 0.01 um
dC2PQ1 = 0.01 um; dC2PQ4 = 0.01 um; dC2R1 = 0.01 um; dC2PQ6 = 0.01 um; dC2N6 = 0.01 um; xC1N1 = 0.00608567 um; xC1N2 = 0.00172322 um; xC1N3 = 0.00614501 um; xC1N4 = -0.00346371 um; xC1N5 = 0.00443368 um; xC1N6 = 0.000660268 um; xC1N7 = 0.00802714 um
xC1N8 = 0.00420188 um; yC1N1 = 0.102104 um; yC1N2 = 0.101511 um; yC1N3 = 0.114995 um; yC1N4 = 0.105625 um; yC1N5 = 0.0938538 um; yC1N6 = 0.123452 um; yC1N7 = 0.117708 um; yC1N8 = 0.0888336 um; yC1R1 = 0.115173 um; xC1R1 = -0.00586718 um; xC2R1 = 0.00407716 um
yC2R1 = -0.0932339 um; xC2N1 = 0.00546863 um; xC2N2 = -0.0105405 um; xC2N3 = -0.000303011 um; xC2N4 = -0.00390482 um; xC2N5 = 0.00458671 um; xC2N6 = 0.00612124 um; xC2N7 = -0.00551519 um; xC2N8 = -0.00213053 um; yC2N1 = -0.103071 um; yC2N2 = -0.0938078 um; yC2N3 = -0.108836 um
yC2N4 = -0.100368 um; yC2N5 = -0.0714656 um; yC2N6 = -0.125571 um; yC2N7 = -0.124709 um; yC2N8 = -0.110753 um; xC2PQ1 = -0.00202575 um; xC2PQ2 = 0.0126102 um; xC2PQ3 = -0.0014994 um; xC2PQ4 = -0.00881953 um; xC2PQ5 = 0.00647036 um; xC2PQ6 = -0.0139781 um; xC2PQ7 = 0.000526104 um
yC2PQ1 = -0.105935 um; yC2PQ2 = -0.0955716 um; yC2PQ3 = -0.111966 um; yC2PQ4 = -0.0979588 um; yC2PQ5 = -0.0989272 um; yC2PQ6 = -0.0927628 um; yC2PQ7 = -0.0990656 um; xC1PQ1 = -0.0153902 um; xC1PQ2 = 0.0189744 um; xC1PQ3 = 0.0132251 um; xC1PQ4 = 0.00726584 um; xC1PQ5 = -0.0050079 um
xC1PQ6 = 0.000243888 um; xC1PQ7 = -0.0127189 um; yC1PQ1 = 0.0838767 um; yC1PQ2 = 0.103198 um; yC1PQ3 = 0.0927575 um; yC1PQ4 = 0.0956625 um; yC1PQ5 = 0.107653 um; yC1PQ6 = 0.099761 um; yC1PQ7 = 0.0920276 um